SEED subsystem: D-galactarate, D-glucarate and D-glycerate catabolism - gjo

Variant codes:

1 No Glucarate/Galactorate utilization. Glycerate is utilized by GK+glyT.
2 B.subtilis-like Glucarate/Galactorate utilization via GT(optional)+GD+kdgD
3. E.coli-like Glucarate/Galactorate utilization via GT(optional)+GD+garL+garR+GK.
4. Combination of 1 and 2 variants.
5. Combination of 2 and 3 variants.
6. Combination of 1 and 3 variants.

-1 No Glucarate/Galactorate or Glycerate utilization

Catabolism of D-Glycerate (three-carbon acid), D-galactarate and D-glucarate (sugar hexos es diacids)

Glucarate and galactarate are utilized by homologous permeases (GarP and GudP) and dehydratases (GarD and GudD), both producing 5-dehydro-4-deoxyglucarate (or 2-dehydro-3-deoxyglucarate in other nomenclature). There are two different routes to catabolize 5-dehydro-4-deoxyglucarate:
1. As in E.coli: The GarL aldolase splits it to pyruvate and tartronate semialdehyde, and the latter is reduced by the GarR reductase, phosphorylated by GarK kinase to produce 2-phosphoglycerate, an intermediate of Glycolysis.
2. as in B.subtilis: The 5-dehydro-4-deoxyglucarate dehydratase (decarboxylating), or KdgD, produces 2,5-dioxopentanoate which is then metabolized to 2-oxoglutarate by a common dehydrogenase.

Many species lack D-galactarate and D-glucarate utilization genes but have only D-glycerate kinase in a cluster with predicted D-glycerate transporter (a homolog of the gluconate permease GntP), and with the sugar diacid regulator sdaR.

Sugar diacid regulator SdaR was characterized only in E.coli, where it co-regulates genes D-galactarate and D-glucarate catabolism and where D-glycerate transporter is missed. However it seems that SdaR senses D-glycerate, a common intermediate of D-galactarate and D-glucarate catabolism. In many other Gram-negative and Gram-positive species SdaR was found in a cluster with D-glycerate kinase and transporter, thus confirming that it sence D-glycerate.

In some taxonomic groups D-galactarate and D-glucarate utilization clusters contains a conserved transcriptional regulators from either GntR or IclR family, and we suggest them as a specific regulators of these pathways.

GarR reductase converting tartronate semialdehyde to D-glycerate is more common and may be involved in other metabolic pathways like Allantoin and purines catabolism, tartrate catabolism and others.
--
Based on the system of Rodionov, but noting that D-glycerate kinase phosphorylates the 2 position.